beta-ketoacyl-acyl-carrier-protein synthase II (EC 2.3.1.179): catalytic mechanism

In the biosynthesis of fatty acids, the beta-ketoacyl-acyl carrier protein (ACP) synthases catalyse chain elongation by the addition of two-carbon units derived from malonyl-ACP to an acyl group bound to ACP. In Escherichia coli , the chain elongation step of fatty acid biosynthesis is carried out by at least three different enzymes, KAS I, II and III. Both KAS I and KAS II catalyse the condensation of a wide range of saturated acyl-ACPs. KAS I, however, may be responsible for a condensation reaction that cannot be catalysed by KAS II, namely elongation of C10:1, whereas KAS II is responsible for the elongation of palmoleitic acid C16:1 to cis -vaccenic acid C18:1. In E.coli, cis vaccenic acid synthesis increases upon a temperature downshift, and KAS II is believed to play a key role in this thermal regulation of fatty acid biosynthesis. KAS II is a homodimer and also known as FabF, name of gene coding for it..
Reference protein: 3-oxoacyl-[acyl-carrier-protein] synthase 2, fabF (P0AAI5) of Escherichia coli (strain K12)
Reaction: hydron (CHEBI:15378) + O-[S-(11Z)-hexadecenoylpantetheine-4'-phosphoryl]serine(1-) residue (CHEBI:78778) + O-(S-malonylpantetheine-4'-phosphoryl)serine(2-) residue (CHEBI:78449) => carbon dioxide (CHEBI:16526) + O-[S-(13Z)-3-oxooctadecenoylpantetheine-4'-phosphoryl]serine(1-) residue (CHEBI:78779) + O-(pantetheine-4'-phosphoryl)serine(1-) residue (CHEBI:64479)

Catalytic residues:
- Cys164 (Cys163 in PDB 1kas chain A, CATH 3.40.47.10): covalently attached, electrostatic stabiliser, nucleofuge, nucleophile, proton acceptor, proton donor
- Phe401 (Phe400 in PDB 1kas chain A, CATH 3.40.47.10), main-N: electrostatic stabiliser
- His304 (His303 in PDB 1kas chain A, CATH 3.40.47.10): activator, proton acceptor, proton donor
- Glu315 (Glu314 in PDB 1kas chain A, CATH 3.40.47.10): electrostatic stabiliser
- Lys336 (Lys335 in PDB 1kas chain A, CATH 3.40.47.10): electrostatic stabiliser
- His341 (His340 in PDB 1kas chain A, CATH 3.40.47.10): electrostatic stabiliser, hydrogen bond donor

Mechanism proposal 1 (rating 3 of 3): The reaction can be described by three distinct steps: (i) the acyl group of acyl-ACP is transferred to a cysteine residue at the active site of the enzyme resulting in a thioester, developing negative charges on carbonyl in acyl-ACP stabilised by amides on Cys163 and Phe392 backbone ; (ii) generation of a carbanion by the elimination of bicarbonate from malonyl-ACP which is facilitated by His303 and stabilised by His340; and (iii) carbon-carbon bond formation by nucleophilic attack of the carbanion onto the carbonyl carbon atom of the thioester, stabilised by the backbone amides of Cys163 and Phe400. In chemical terms, the overall reaction can be classified as a Claisen condensation.
Step 1. Cys163 activated by the helix dipole, attacks the carbonyl group on the acyl-ACP. Inferred proton transferred steps.
Step 2. Enol intermediate formation from His303 activated water attacking terminal carboxylate. His303 subsequently stabilises this intermediate, resulting in release of bicarbonate (in turn can become carbon dioxide).
Step 3. Formation of carboanion from electron movement.
Step 4. Carboanion attack on the malonyl-ACP to form the product β-ketoacyl-ACP.
Step 5. Proton transfer to regenerate active site for another round of catalysis.
Chemical components: enzyme-substrate complex formation, intermediate terminated, inferred reaction step, keto-enol tautomerisation, bimolecular nucleophilic substitution, overall product formed, enzyme-substrate complex cleavage, native state of enzyme regenerated, intermediate collapse, claisen condensation, electron relay, overall reactant used, intermediate formation, proton transfer
References: THE STRUCTURAL BIOLOGY OF TYPE II FATTY ACID BIOSYNTHESIS (PMID:15952903)
